Organism: Homo sapiens

Causal relations, from stimulus to outcome:
INS (Insulin) increases the expression of PPARG by transcriptional regulation (indirect).
  Evidence (PMID 11279134; Mus musculus, 3T3-L1 cell): The differentiation of 3t3-l1 preadipocytes is regulated in part by a cascade of transcriptional events involving activation of the ccaat/enhancer-binding proteins (c/ebps) and peroxisome proliferator-activated receptor gamma (ppargamma) by dexamethasone (dex), 3-isobutyl-1-methylxanthine (mix), and insulin

INS up-regulates the activity of INSR by binding.
  Evidence (PMID 16956584; Cricetulus griseus): Insulin binds to the alpha subunit of the insulin receptor (IR) on the cell surface.
  Evidence (PMID 2550426; Homo sapiens): Our previous studies indicated that amino acid residues 240-250 in the cysteine-rich region of the human insulin receptor alpha-subunit constitute a site in which insulin binds.

INS up-regulates AKT (protein family) (indirect).
  Evidence (PMID 12530968; Mus musculus): The forkhead transcription factor foxo1 is regulated by insulin via akt-dependent phosphorylation and nuclear exclusion.

INS down-regulates the activity of FOXO1 (indirect).
  Evidence (PMID 10358076; Homo sapiens): Insulin disrupts irs-dependent transactivation by fkhr, and phosphorylation of ser-256 by pkb is necessary and sufficient to mediate this effect.

INS down-regulates GATA2 (indirect).
  Evidence (PMID 15837948; Homo sapiens, monocyte): We show that insulin induces gata2 phosphorylation on serine 401 in a pi-3k/akt-dependent manner. Insulin-dependent phosphorylation of serine 401 impairs gata2 translocation to the nucleus and its dna binding activity

INSR (Insulin receptor) up-regulates the activity of INSR by phosphorylation at Tyr1190 (DIYETDYyRKGGKGL), Tyr1361 (SYEEHIPyTHMNGGK), Tyr1185 (FGMTRDIyETDYYRK), Tyr1189 (RDIYETDyYRKGGKG), Tyr992 (DGPLGPLyASSNPEY), Tyr1355 (SLGFKRSyEEHIPYT), Tyr999 (YASSNPEyLSASDVF), Tyr1011 (DVFPCSVyVPDEWEV).
  Evidence (PMID 2449432; in vitro): We identified the major autophosphorylation sites in the insulin receptor and correlated their phosphorylation with the phosphotransferase activity of the receptor on synthetic peptides. We conclude that 1) autophosphorylation of the insulin receptor begins by phosphorylation of Tyr-1146 and either Tyr-1150 or Tyr-1151;
  Evidence (PMID 3166375; in vitro): This approach revealed that insulin stimulates autophosphorylation of the insulin-receptor beta-subunit in vitro on at least seven tyrosine residues distributed among three distinct domainsAt least two further tyrosine residues appeared to be phosphorylated after those in domains 2 and 3. These residues probably residue within a domain lying in close proximity to the inner face of the plasma membrane containing tyrosines 953, 960 and 972

INSR up-regulates the activity of PI3K (complex) by phosphorylation at Tyr607 (NENTEDQySLVEDDE), Tyr368 (STKMHGDyTLTLRKG), Tyr580 (LRKTRDQyLMWLTQK).
  Evidence (PMID 8385099; Chlorocebus aethiops, COS-7 cell): The alpha-type 85-kDa subunit of phosphatidylinositol 3-kinase is phosphorylated at tyrosines 368, 580, and 607 by the insulin receptor.

GATA2 (Endothelial transcription factor GATA-2) down-regulates the activity of PPARG.
  Evidence (PMID 20510530; Homo sapiens): GATA2 interacts directly with PPARG and C/EBP a , which may deplete PPARG involved in the promotion of adipogenesis

GATA2 increases the expression of GATA2 by transcriptional regulation (indirect).
  Evidence (PMID 27545880; Homo sapiens): GATA-2 phosphorylation facilitates GATA-2 chromatin occupancy at GATA-2 target genes. GATA-2 stimulates GATA2 transcription through positive autoregulation

GATA2 down-regulates the quantity of PPARG by transcriptional regulation.
  Evidence (PMID 19772889; Homo sapiens): These findings indicate that fatty marrow replacement in AA patients can be explained by downregulation of GATA-2 and overexpression of PPARgamma in MSCs. Decreased expression of GATA-2 might be responsible for the pathogenesis and development of the clinical features of the disease.

GATA2 down-regulates Adipogenesis (phenotype) (indirect).
  Evidence (PMID 11021798; Mus musculus): Constitutive gata-2 and gata-3 expression suppressed adipocyte differentiation and trapped cells at the preadipocyte stage.

PPARG (Peroxisome proliferator-activated receptor gamma) up-regulates Adipogenesis (phenotype) (indirect).
  Evidence (PMID 16150867; Mus musculus): Adipocyte differentiation is regulated largely through the actions of the peroxisome proliferator-activated receptor (PPAR) gamma nuclear receptor

FOXO1 (Forkhead box protein O1) represses the expression of PPARG by transcriptional regulation (indirect).
  Evidence (PMID 16670091; Rattus norvegicus): FOXO1 coexpression dose-dependently repressed transcription from either the PPARgamma 1 or PPARgamma2 promoter reporter by 65%, whereas insulin (100 nm, 20-24 h) either partially or completely reversed this effect.

FOXO1 down-regulates Adipogenesis (phenotype) (indirect).
  Evidence (PMID 12530968; Mus musculus): The present data provide a direct link between insulin signaling through Irs _ PI 3-kinase _ Akt and adipogenesis through Foxo1 phosphorylation. Inhibition of Foxo1 via phosphorylation appears to be required during the clonal expansion phase, and our data show that unrestrained Foxo1 activity prevents terminal differentiation.
  Evidence (PMID 12530968; Mus musculus): Constitutively active Foxo1 prevents the differentiation of preadipocytes, while dominant-negative Foxo1 restores adipocyte differentiation of fibroblasts from insulin receptor-deficient mice.
  Evidence (PMID 18423396; Mus musculus): Akt1/Pkb-alpha was found to be the major regulator of phosphorylation and nuclear export of Foxo1, whose presence in the nucleus strongly attenuates adipocyte differentiation.

AKT (protein family: AKT1, AKT2, AKT3) down-regulates the activity of FOXO1 by phosphorylation at Thr24 (LPRPRSCtWPLPRPE), Ser319 (TFRPRTSsNASTISG), Ser256 (SPRRRAAsMDNNSKF).
  Evidence (PMID 21440011; Homo sapiens): Phosphorylation of FoxOs by Akt inhibits transcriptional functions of FoxOs and contributes to cell survival, growth and proliferation.The PI3K/Akt signaling regulates cell proliferation and survival in part by phosphorylating FoxOs to promote their interaction with 14-3-3 protein that results in nuclear exclusion and eventual ubiquitin proteasome pathway (UPP)-dependent degradation of FoxOs
  Evidence (PMID 21798082; Homo sapiens): Akt inactivates protein degradation by phosphorylating and thus repressing the transcription factors of the foxo family, and stimulates protein synthesis via the mammalian target of rapamycin (mtor) and glycogen synthase kinase 3b (gsk3b).
  Evidence (PMID 18423396; Mus musculus, MEF cell): Akt1/PKBalpha was found to be the major regulator of phosphorylation and nuclear export of FoxO1, whose presence in the nucleus strongly attenuates adipocyte differentiation
  Evidence (PMID 10377430; in vitro, CV-1 cell): Here we show that the activation of phosphatidylinositol 3 (PI3) kinase by extracellular growth factors induces phosphorylation, nuclear export, and transcriptional inactivation of FKHR1, a member of the FKHR subclass of the forkhead family of transcription factors. Protein kinase B (PKB)/Akt, a key mediator of PI3 kinase signal transduction, phosphorylated recombinant FKHR1 in vitro at threonine-24 and serine-253. Mutants FKHR1(T24A), FKHR1(S253A), and FKHR1(T24A/S253A) were resistant to both PKB/Akt-mediated phosphorylation and PI3 kinase-stimulated nuclear export.
  Evidence (PMID 11237865; Homo sapiens): The transcription factor, forkhead in rhabdomyosarcoma (fkhr), is phosphorylated at three amino acid residues (thr-24, ser-256 and ser-319) by protein kinase b (pkb)alpha.Fkhr (forkhead in rhabdomyosarcoma), afx (all1 fused gene from chromosome x) and fkhrl1 (fkhr-like 1) are phosphorylated directly by pkb in cells, preventing them from stimulating gene transcription and leading to their exit from the nucleus
  Evidence (PMID 10377430; in vitro, CV-1 cell): Here we show that the activation of phosphatidylinositol 3 (PI3) kinase by extracellular growth factors induces phosphorylation, nuclear export, and transcriptional inactivation of FKHR1, a member of the FKHR subclass of the forkhead family of transcription factors. Protein kinase B (PKB)/Akt, a key mediator of PI3 kinase signal transduction, phosphorylated recombinant FKHR1 in vitro at threonine-24 and serine-253. Mutants FKHR1(T24A), FKHR1(S253A), and FKHR1(T24A/S253A) were resistant to both PKB/Akt-mediated phosphorylation and PI3 kinase-stimulated nuclear export. These results indicate that phosphorylation by PKB/Akt negatively regulates FKHR1 by promoting export from the nucleus.
  Evidence (PMID 30519351; Homo sapiens, PANC-1 cell): The results showed that TNC induced the cytoplasmic translocation of pFOXO1 via regulation of AKT activation. As shown in Fig. 3C, stimulation of PANC-1 cells with exogenous TNC markedly increased the phosphorylation of AKT and FOXO1. Our study showed that pFOXO1 translocates from the nucleus to the cell cytoplasm after exogenous TNC treatment, which indicates that its transcriptional activity was inhibited.

AKT (protein family) down-regulates FOXO1 by relocalization.
  Evidence (PMID 18423396; Mus musculus, MEF cell): Akt1/PKBalpha was found to be the major regulator of phosphorylation and nuclear export of FoxO1, whose presence in the nucleus strongly attenuates adipocyte differentiation

AKT (protein family) down-regulates the activity of GATA2 by phosphorylation at Ser401 (QTRNRKMsNKSKKSK).
  Evidence (PMID 15837948; Homo sapiens, monocyte; PI-3K/Akt-dependent manner.): We show that insulin induces gata2 phosphorylation on serine 401 in a pi-3k/akt-dependent manner. Insulin-dependent phosphorylation of serine 401 impairs gata2 translocation to the nucleus and its dna binding activity

AKT (protein family) down-regulates the activity of FOXA2 by phosphorylation at Thr156 (KTYRRSYtHAKPPYS).
  Evidence (PMID 14500912; Homo sapiens): Foxa-2 physically interacts with Akt, a key mediator of the phosphatidylinositol 3-kinase pathway and is phosphorylated at a single conserved site (T156) that is absent in Foxa-1 and Foxa-3 proteins. This Akt phosphorylation site in Foxa-2 is highly conserved from mammals to insects. Mutant Foxa-2T156A is resistant to Akt-mediated phosphorylation, nuclear exclusion, and transcriptional inactivation of Foxa-2-regulated gene expression.

AKT (protein family) down-regulates FOXA2 by phosphorylation.
  Evidence (PMID 14500912; Homo sapiens): Foxa-2 physically interacts with Akt, a key mediator of the phosphatidylinositol 3-kinase pathway and is phosphorylated at a single conserved site (T156) that is absent in Foxa-1 and Foxa-3 proteins. This Akt phosphorylation site in Foxa-2 is highly conserved from mammals to insects. Mutant Foxa-2T156A is resistant to Akt-mediated phosphorylation, nuclear exclusion, and transcriptional inactivation of Foxa-2-regulated gene expression.

FOXA2 (Hepatocyte nuclear factor 3-beta) increases the expression of DLK1 by transcriptional regulation.
  Evidence (PMID 12865419; Mus musculus): Taken together, these data suggest that Foxa-2 is a direct transcriptional activator of the Pref-1 gene.

PI3K (complex: PIK3R1, PIK3CA) up-regulates the activity of AKT (protein family) (indirect).
  Evidence (PMID 19573809; Homo sapiens, breast cancer cell): However, here we show through phosphoprotein profiling and functional genomic studies that many PIK3CA mutant cancer cell lines and human breast tumors exhibit only minimal AKT activation and a diminished reliance on AKT for anchorage-independent growth
  Evidence (PMID 12167717; Homo sapiens): PKB induction requires phosphorylation of two critical residues, threonine 308 in the activation loop and serine 473 near the carboxyl terminus. Membrane localization of PKB was found to be a primary determinant of serine 473 phosphorylation. PI3K activity was equally important for promoting phosphorylation of serine 473,

PI3K (complex) up-regulates the activity of AKT (protein family) by phosphorylation.
  Evidence (PMID 15526160; Homo sapiens): C-Kit promotes survival via PI3-kinase-dependent activation of Akt and phosphorylation of Bad, a pro-apoptotic molecule, at S136 in vivo.

PI3K (complex) up-regulates the quantity of PIP3 (small molecule) by chemical modification.
  Evidence (PMID 24647478; Homo sapiens): Stimulation of tyrosine kinase receptors initiates a signaling cascade that activates pi3k. Activated pi3k uses pip2 to generate pip3, 24647478
  Evidence (PMID 12040186; Homo sapiens): The activated PI3K converts the plasma membrane lipid phosphatidylinositol-4,5-bisphosphate [PI(4,5)P2] to phosphatidylinositol-3,4,5-trisphosphate [PI(3,4,5)P3].

PI3K (complex) up-regulates the quantity of PIP3 (small molecule).
  Evidence (PMID 21798082; Homo sapiens): Phosphorylated irs then acts as docking site to recruit and activate phosphatidylinositol-3-kinase (pi3k) which phosphorylates membrane phospholipids, generating phosphoinositide-3,4,5-triphosphate (pip3) from phosphoinositide-4,5-biphosphate. (pip2).

PIP3 (small molecule) up-regulates the activity of AKT (protein family) by relocalization.
  Evidence (PMID 23633519; Homo sapiens, prostate gland cancer cell): Akt is a serine-threonine protein kinase that plays important roles in cell growth, proliferation and apoptosis. It is activated after binding to phosphatidylinositol phosphates pips) with phosphate groups at positions 3,4 and 3,4,5 on the inositol ring.
  Evidence (PMID 23119004; Homo sapiens): Binding of IGF to IGF-1R activates PI3K to generate PIP3 which in turn recruits and activates proteins that contain a pleckstrin homology ph) domain, including AKT and PDK1.

PIP3 (small molecule) up-regulates AKT (protein family) by relocalization.
  Evidence (PMID 8645147; Rattus norvegicus): Activated hyperphosphorylated Akt-1 bound to Ptd Ins(3,4,5)P3 -containing vesicles in a similar manner to the inactive dephosphorylated enzyme

PIP3 (small molecule) up-regulates the activity of PDPK1 by chemical activation.
  Evidence (PMID 9094314; in vitro): We tested the kinase in the presence of several inositol phospholipids and found that only low micromolar concentrations of the D enantiomers of either phosphatidylinositol 3,4,5-triphosphate (PtdIns(3,4,5)P3) or PtdIns(3,4)P2 were effective in potently activating the kinase, which has been named PtdIns(3,4,5)P3-dependent protein kinase-1 (PDK1)
  Evidence (PMID 19951971; Homo sapiens): PIP3 recruits PDK1 and AKT to the plasma membrane, where PDK1 phosphorylates AKT on Thr308 in the activation loop of the kinase domain.

PIP3 (small molecule) up-regulates the activity of PDPK1 by relocalization.
  Evidence (PMID 21798082; Homo sapiens): Pip3 acts in turn as a docking site for two kinases, phosphoinositide-dependent kinase 1 (PDK1) and AKT, and the subsequent phosphorylation of AKT at serine 308 by PDK1, leading to AKT activation.
  Evidence (PMID 9637919; Chlorocebus aethiops): In response to PDGF, binding of ptdlns (3,4,5)p3 and/or ptdlns(3,4)p2 to the PH domain of PDK-1 causes its translocation to the plasma membrane where it co-localises with PKB, significantly contributing to the scale of PKB activation.

DLK1 (Protein delta homolog 1) down-regulates Adipogenesis (phenotype) (indirect).
  Evidence (PMID 8500166; Mus musculus): This indicates that pref-1 functions as a negative regulator of adipocyte differentiation, possibly in a manner analogous to EGF-like proteins that govern cell fate decisions in invertebrates.
  Evidence (PMID 22640926; Homo sapiens): We conclude that DLK1(PREF1) is well expressed in human ASC and acts as a negative regulator of adipogenesis.

PDPK1 (3-phosphoinositide-dependent protein kinase 1) up-regulates the activity of AKT (protein family) by phosphorylation at Thr308 (KDGATMKtFCGTPEY).
  Evidence (PMID 15718470; Homo sapiens): Akt/PKB activation requires the phosphorylation of Thr308 in the activation loop by the phosphoinositide-dependent kinase 1 (PDK1) and Ser473 within the carboxyl-terminal hydrophobic motif by an unknown kinase.
  Evidence (PMID 15743829; Homo sapiens): 3-phosphoinositide-dependent kinase 1 (PDK1) phosphorylates the activation loop of a number of protein serine/threonine kinases of the AGC kinase superfamily, including protein kinase B (PKB; also called Akt),
  Evidence (PMID 10226025; Rattus norvegicus, brain): Protein kinase B (PKB) is activated by phosphorylation of Thr308 and of Ser473. Thr308 is phosphorylated by the 3-phosphoinositide-dependent protein kinase-1 (PDK1) but the identity of the kinase that phosphorylates Ser473 (provisionally termed PDK2) is unknown.
  Evidence (PMID 9512493; Homo sapiens, muscle, skeletal muscle, myotube): The activation of PKBbeta and PKBamma by PDK11 was accompanied by the phosphorylation of the residues equivalent to Thr308 in PKBalpha, namely Thr309 (PKBbeta) and Thr305 (PKBgamma)
  Evidence (PMID 12808134; Mus musculus): Akt1 and akt2 are phosphorylated and activated by the protein kinase pdk1 at thr-308 or thr-309, respectively, in the activation t-loop, and further activation occurs through phosphorylation at ser-473 or ser-474, respectively. In this paper, we demonstrate that this is indeed the case, and report the purification and initial characterization of a 3 phosphoinositide-dependent protein kinase, pdk1, which activates pkb by phosphorylating it at thr308. Akt is directly phosphorylated and activated by pdk1. Akt/pkb activation requires the phosphorylation of thr308 in the activation loop by the phosphoinositide-dependent kinase 1 (pdk1).

PDPK1 up-regulates AKT (protein family) by phosphorylation.
  Evidence (PMID 21798082; Homo sapiens): Positive feedback involves mtorc2, which phosphorylates akt at serine 473, a phosphorylation required for maximum activation of akt in addition to phosphorylation at threonine 308 by pdk1.

PDPK1 destabilizes PDPK1 by phosphorylation at Ser241 (SKQARANsFVGTAQY).
  Evidence (PMID 12177059; in vitro): PDK1 kinase activity is negatively regulated by binding to 14-3-3 through the PDK1 autophosphorylation site Ser-241. PDK1 binds to 14-3-3 in vivo and in vitro through the residues surrounding the autophosphorylation site Ser-241 and that the association is achieved only when Ser-241 has been phosphorylated

PDPK1 up-regulates the activity of PDPK1 by phosphorylation at Ser241 (SKQARANsFVGTAQY).
  Evidence (PMID 11481331; Homo sapiens): In terms of the modulation of PDK1 activity by reversible phosphorylation, five pS sites have been identified on PDK1 in vivo, but only one of these sites, Ser-241 in the activation loop of PDK1, is essential for activity. It seems likely that PDK1 autophosphorylates itself on this residue.
  Evidence (PMID 10455013; Homo sapiens): Pdk1 is itself phosphorylated in vivo and whether phosphorylation plays a role in regulating its activity/ phosphorylation of ser-241 is essential for the activity of 3-phosphoinositide-dependent protein kinase-1

PDPK1 acts, with unknown effect, on PDPK1 by phosphorylation at Ser410 (GLPQRSGsNIEQYIH), Ser25 (VVLCSCPsPSMVRTQ), Ser396 (SSSSSSHsLSASDTG), Ser393 (MQVSSSSsSHSLSAS).
  Evidence (PMID 10455013; Homo sapiens): 3-phosphoinositide-dependent protein kinase-1 (pdk1) expressed in unstimulated 293 cells was phosphorylated at ser-25, ser-241, ser-393, ser-396 and ser-410 and the level of phosphorylation of each site was unaffected by stimulation with insulin-like growth factor-1. Mutation of ser-241 to ala abolished pdk1 activity, whereas mutation of the other phosphorylation sites individually to ala did not affect pdk1 activity

Genes: AKT1, AKT2, AKT3, DLK1, FOXA2, FOXO1, GATA2, INS, INSR, PDPK1, PIK3CA, PIK3R1, PPARG

Pathway: FAP: Insulin-mediated adipogenesis
SIGNOR pathway: SIGNOR-FapINSView

Insulin pro-adipogenic effects are mainly mediated through the PI3K/AKT pathway, which is responsible for the phosphorylation and subsequent nuclear exclusion of anti-adipogenic transcription factors, such as the forkhead proteins FOXO1 and FOXA2. Another target of AKT-mediated modulation is GATA2 that exerts its anti-adipogenic activity through direct inhibition of several adipogenic factors, including PPARγ.